EC 3.1.3.67: phosphatidylinositol-3,4,5-trisphosphate 3-phosphatase (BRENDA) (part 2 of 3)
Reaction: 1-phosphatidyl-1D-myo-inositol 3,4,5-trisphosphate + H2O = 1-phosphatidyl-1D-myo-inositol 4,5-bisphosphate + phosphate

Qiu, W.; Federico, L.; Naples, M.; Avramoglu, R.K.; Meshkani, R.; Zhang, J.; Tsai, J.; Hussain, M.; Dai, K.; Iqbal, J.; Kontos, C.D.; Horie, Y.; Suzuki, A.; Adeli, K. Phosphatase and tensin homolog (PTEN) regulates hepatic lipogenesis, microsomal triglyceride transfer protein, and the secretion of apolipoprotein B-containing lipoproteins (2008), Hepatology, 48, 1799-1809.
Organisms: Homo sapiens, Mus musculus
Natural substrates and products: loss of PTEN in the liver creates a state in which the phosphatidylinositol-3 kinase pathway is constitutively active, leading to chronic suppression of apolipoprotein B 100 and mitogen-activated protein resulting in reduced very low-density lipoprotein assembly and hepatic secretion of triglyceride [Mus musculus]; overexpression of PTEN modulates the basal activities of both phosphoinositide 3 kinase-AKT and mitogen-activated protein kinase-extracellular signal-regulated kinase cascades [Homo sapiens]; PTEN activity may control the stability and cellular availability of newly synthesized hepatic apolipoprotein B100 at least partially through modulation of microsomal triglyceride transfer protein [Mus musculus]; PTEN liver-specific knockout mice have fatty liver, increased triglyceride content and reduced apolipoprotein B protein mass [Mus musculus]; PTEN regulates basal activities of the phosphoinositide 3-kinase-AKT8 virus oncogene cellular homolog and extracellular signal-regulated kinase cascades, independent of insulin stimulation [Homo sapiens]; PTEN regulates hepatic lipogenesis, microsomal triglyceride transfer protein and the secretion of apolipoprotein B-containing lipoproteins [Mus musculus]
Specific activity: loss of PTEN activity in knockout mice modell leads to activation of lipogenesis, as evidences from increased mRNA levels for sterol regulatory element binding protein 1c, fatty acid synthase and acetyl-CoA carboxylase [Mus musculus]; loss of PTEN activity in the Hep-G2 cell line leads to activation of lipogenesis, as evidenced from increased mRNA levels for sterol regulatory element binding protein 1c, fatty acid synthase and acetyl-CoA carboxylase [Homo sapiens]; modulation of PTEN influences the microsomal triglyceride transfer protein mass and lipid transfer activity [Mus musculus, Homo sapiens]; protein levels of PTEN in the liver of 13-week-old male mice with PTEN liver-specific knockout are significantly decreased to 16% of that in the control mice [Mus musculus]; PTEN overactivity have a profound inhibitory effect on insulin signaling downstream of phosphatidylinositol-3 kinase and can readily induce insulin resistance [Mus musculus]; PTEN protein levels are significantly increased in a dose-dependent manner with PTEN wildtype and PTEN C124S mutant overexpression at both 5 and 20 multiplicity of infection (moi) in Hep-G2 cells [Homo sapiens]
Source tissue: HEK-293 cell [Homo sapiens]; Hep-G2 cell [Homo sapiens]; liver [Mus musculus]
Variants: C124S (adenovirus encoding a dominant negative human PTEN cDNA is used for the transduction of cell cultures) [Homo sapiens]
Cloning: adenovirus expressing PTEN wild-type, encoding full-length human wild-type PTEN cDNA and AdPTENC/S, encoding a dominant negative human PTEN cDNA mutant (cysteine 124 changed to serine within the catalytic domain) are used for the transduction of cell cultures, overexpression of PTEN and its mutant [Homo sapiens]; PTEN liver-specific knock-out mice are generated [Mus musculus]
Names used: phosphatase and tensin homolog [Mus musculus, Homo sapiens]; PTEN [Mus musculus, Homo sapiens]

Feng, W.; Wu, H.; Chan, L.N.; Zhang, M. Par-3-mediated junctional localization of the lipid phosphatase PTEN is required for cell polarity establishment (2008), J. Biol. Chem., 283, 23440-23449.
Organisms: Canis lupus
Natural substrates and products: the Par-3/PDZ3-PTEN binding is required for the enrichment of PTEN at the junctional membranes of Madin-Darby canine kidney cells, the junctional membrane-localized PTEN is specifically required for the polarization of Madin-Darby canine kidney cells; the regulatory function of PTEN in cell polarity is specifically mediated by its interaction with Par-3, the junctional membrane localization of PTEN depends on this specific Par-3/PDZ3-PTEN tail peptide interaction
Source tissue: MDCK cell (Madin-darby canine kidney cell)
Variants: DELTA394-403 (removal of the last 10 residues of PTEN leads to the complete diffusion of PTEN in MDCK cells, failing to restore the junctional localization of phosphatidylinositol 4,5-bisphosphate)
Cloning: C-terminal domain of enzyme is expressed in BL21 (DE3) Escherichia coli cells as glutathione S-transferase-protein. Par-3/PDZ3-PTEN peptide single chain fusion protein contains a thrombin cleavage site (LVPRGS) between the C-terminus of PDZ3 domain and the PTEN peptide (DEDQSHQITKV), production of a canine knockdown
Purification: fusion-protein is purified by Glutathione-Sepharose-4B affinity chromatography
Names used: phosphatidylinositol 3,4,5-trisphosphate-specific phosphatase; PTEN

Knobbe, C.B.; Lapin, V.; Suzuki, A.; Mak, T.W. The roles of PTEN in development, physiology and tumorigenesis in mouse models: a tissue-by-tissue survey (2008), Oncogene, 27, 5398-5415.
Organisms: Mus musculus
Natural substrates and products: depending on the cell type, PTEN is important for proper development, cell fate and cell function, as well as for protection from tumorigenesis; lung-specific deletion of PTEN after birth results in bronchiolar and alveolar epithelial hyperplasia; PTEN acts as an major tumor suppressor gene that is inacitvated in a wide variety of cancers; PTEN inactivation in pancreas results in increases insulin sensitivity and hypoglycemia and may result in cystic changes of this organ due to mucinous metaplasia. Thus, PTEN is important for the physiological function of the pancreas as well as for the conservation of normal organ structure; PTEN is critical for insulin regulation and liver homeostasis under physiological conditions, and plays an important role in suppressing the devlopment of hepatic adenomas and hepatocellular carcinomas; PTEN is required for both maturation and activation of natural killer cells; PTEN negatively regulates the phosphorylation of the important cellsurvival kinase Akt; PTEN plays a role in controlling seum insulin and resistin levels, which in turn regulate insulin sensitivity and AMP kinase activity in the liver; PTEN plays a role in embryogenesis and in maintenance of the normal physiological functions of many organ systems; PTEN plays an important role for protection from both epithelial as well as melanocytic tumor formation in the skin; PTEN signaling in Pimc neurons in the hypothlamus is vital for the regulation of food uptake and body weight; phosphatidylinositol 3,4,5-triphosphate + H2O -> phosphatidylinositol 4,5-bisphosphate + phosphate
Source tissue: adipocyte; adrenal gland; B-lymphocyte; bladder; bone; brain; breast; cardiac myocyte; cartilage; endocardium; endothelium; gastrointestinal tract; granulocyte; hematopoietic stem cell; hypothalamus; keratinocyte; liver; lung; macrophage; melanocyte; natural killer cell; oligodendrocyte; oocyte; pancreas; primordium; prostate; skeletal muscle; smooth muscle; T-lymphocyte; thyroid gland; uterine endometrium
Cloning: By crossing CD18-Cre recombinase transgenic mice with mice with a conditional point mutation of the pten gene, pten gene is specifically deleted in the B-cell lineage. Mutant animals do not develop B-cell malignancies.; Conditionally deleted pten in oocytes using transgenic mice expressing Cre recombinase under the control of the growth differentiation factor 9 promoter. Pten deficiency in murine oocytes causes the entire oocyte pool to become activated in life.; Creating of a conditional mutant with a combined deletion of Smad4 and Pten, the double mutant shows skin tumor onset; crossing of mice expressing Cre recombinase under the control of the nestin promoter to conditional PTEN mice, mice show a continous increase in brain size throughout embryonal development, individual cells from mutant brain are larger than that of wild type brains; deletion of pten gene in the urothelium results in an increased susceptibility to chemically induced carcinogenesis; female pten-deficient +/- mice develop multifocal endometrial complex atypical hyperplasia between the age of 18 and 39 weeks; Generating of mice with a complete ablation of PTEN is achieved by crossing mice with a conditional point mutation of the pten gene with two transgenic strains in which Cre recmbinase is under the control of the probasin promoter. Mice with complete loss of PTEN in the prostate show 100% penetrance of invasive prostate cancer starting st the age of 6 month; Generating of pten +/hyp mice that carry only one hypomorphic pten allele and thus expresses half of the wild type level of one wild type allele. Pten +/hyp mice are crossed with pten +/- mice to generate pten +/+, pten +/-, pten +/hyp and pten hyp/- mice. The pten hyp/- mice are not born at the expected Mendelian ratio, indicating that the hypomorphic pten allele is insufficient to rescue development in all embryos. Surviving male pten hyp/- mice have a much higher incidence of pathological changes in the prostate; generating of Pten-deficient mice leads to an increasing rate of fatty acid synthesis that is 2.5 times higher than in wild types, furthermore an increase in insulin sensitivity in liver-specifiv Pten-deficient mice is observed, which results in lower fasting plasma glucose levels and reduced serum insulin; Generating of thyroid-specific PTEN-deficient mice using TpoCre transgenic mice,PTEN deletion does not affect normal thyroid development and function, but may contribute to adenoma development; generation of mice with conditional inactivation of PTEN in the mammary epithelium using two different MMTV-Cre recombinase mouse strains results in developmental defects of the mammary gland, mammary ducts in the mutant mice grow much faster than in wild type mice and exhibit excessive side branching and precocious lobuloalveolar budding; homozygous conditional inactivation of PTEN in endothelial and endocardial cells results in embryonic lethality; mice heterozygous for a null mutation of pten gene shows a higher risk for the development of breast and endometrial cancers, by 30-49 weeks of age, 61% female PTEN +/- mice have developed mammary tumors that are mainly adenocarcinomas or small fibroadenomas; mice which deleted pten gene in all T lineage cells show lymphadenopathy, splenomegaly and an enlarged thymus at 6-8 weeks of age, tumor formation is observed from 10 weeks onward and all mice died of malignant T-cell lymphoma by week 17; mice with a conditional null mutation of the pten gene are crossed to transgenic mice in which Cre recombinase expression is driven by the glial fibrillary acidic protein promoter; Mutant mice with brain-specific PTEN deficiency are generated. One transgenic mouse strain expressed Cre recombinase under the control of the engrailed-2 promoter. Crossing of this strain to mice with a conditional null mutation of the pten gene results in the inactivation of PTEN in cells that localize to the dorsal midbrain-hindbrain junction and give rise to cells that populate the vermis of the cerebellum.
Cloning: Strain of mice with a prostate-specfic deletion of pten is created using Cre recombinase under the control of the prostate-specific antigen promoter, all mutant mice show prostate hyperplasia with focal PIN at the age of 4-5 months. By 7-9 months, PIN is widespread and focal microinvasion is observed. All mutant mice aged 10-14 months show invasive prostate cancer.; the keratin 5 promotor-cren recombinase-driven deletion of pten gene induces hyperplasia of both skin and esophageal squamous epithelium, the esophageal hyperplasia in malnutrition of pups during lactation, 90% of them died within 21 days of birth; To explore PTEN function in the liver, two groups cross PTEN mice containing a conditional point mutation, with AlbCre mice, which express Cre recombinase under the control of albumin promoter. Striking hepatomegaly is observed, which progressed with age. Mutants show accumulation of cytoplasmatic triglycerides that expand over time to severe steatohepatits. In addition, inflammatory cell infiltrates are observed in mutant livers at 24 weeks; transgenic mouse strain expressing Cre recombinase under the control of the L7 promoter, which results in the selective inactivation of PTEN in Purkinje cells
Names used: phosphatase and tensin homologue deleted on chromosome 10; PTEN

Leslie, N.R.; Batty, I.H.; Maccario, H.; Davidson, L.; Downes, C.P. Understanding PTEN regulation: PIP2, polarity and protein stability (2008), Oncogene, 27, 5464-5476.
Organisms: Homo sapiens
Natural substrates and products: 1-phosphatidyl-1D-myo-inositol 3,4,5-trisphosphate + H2O -> 1-phosphatidyl-1D-myo-inositol 4,5-bisphosphate + phosphate (dual-specific phosphatase); PTEN acts to suppress cell growth, proliferation and survival, and in a more cell-specific manner, PTEN plays a role in the establishment of polarity and inhibits the migration of several mammalian cell types; PTEN exists in a high activity state when it binds transiently at membrane surfaces containing its substrate and other lipids, such as phosphatidylinositol 4,5-bisphosphate and phosphatidylserine; the PTEN tumor suppressor is a lipid and protein phosphatase that inhibits phosphoinositide 3-kinase-dependent signalling by dephosphorylating phosphatidylinositol 3,4,5-trisphosphate
Substrates and products: oxidation of PTEN by H2O2 oxidative stress in vitro leads to the formation of a disulfide bond between the active site Cys124 and another very closely Cys71, activates the phosphoinositide 3-kinase-dependent pathway
Activators (+): acidic lipids (acidic lipids, and phosphatidylinositol 4,5-bisphosphate in particular, cause a conformational change within the enzyme and allosteric activation); treatment of many cell types with proteasome inhibitors enhances the levels of PTEN protein
Inhibitors (-): PTEN function is very frequently lost during the development of epithelial-derived tumors, and many such tumors are believed to undergo a form of epithelial to mesenchymal transition before these metastasize; reactive oxygen species (oxidation of the active site cysteine by reactive oxygen species inhibits PTEN)
Specific activity: PTEN is an interfacially activated enzyme. PTEN can exist in 2 active states, one favouring metabolism of soluble substrates and the interfacially activity state is necessary for efficient metabolism of phosphatidylinositol 3,4,5-trisphosphate.; regulation of PTEN activity and expression serves not only to modulate the temporal and spatial distribution of phosphatidylinositol 3,4,5-trisphosphate but also its availability for an alternative route of metabolism to phosphatidylinositol 4,5-bisphosphate by 5-phosphatases; the scale of the interfacial activation when PTEN associates with a membrane or vesicular substrate depends largely on the composition of the membrane and particularly its surface characteristics, these includes the overall surface charge, largely determined both by its phosphatidylserine content and on the presence of phosphatidylinositol 4,5-bisphosphate
Localisation: cytosol; nucleus; plasma membrane (stably, but transiently bound)
Source tissue: B-lymphocyte; cardiac muscle; epithelial cell; fibroblast; HEK-293 cell; HeLa cell; lung; skeletal muscle
Post-translational modification: acetylation (inhibiton of PTEN); phosphoprotein (phosphorylation of several serine and threonine residues in the C-terminus of the protein inhibits PTEN, e.g., suppressing of membrane association, nuclear localization, PDZ-binding, ubiquitination, degradation and phosphatase activity. The phosphorylation sites form 2 separable groups comprising a close cluster of 4 residues, Ser380, Thr382, Thr383 and Ser385, and a pair of residues slightly more N-terminal, Thr366 and Ser370. The 380-385 cluster sites all appear to be phosphorylated by protein kinase CK2.); phosphoprotein (tyrosine residues, present in most examples of a rare subset of lung tumours, but not detected in the great majority. PTEN tyrosine phosphorylation may occur only in certain cell types and circumstances, or that only an extremely small proportion of the cellular PTEN becomes tyrosine phosphorylated); ubiquitination (regulation of activity, mono- and polyubiquitinated, PTEN has 2 canonical PEST motifs, a signature in many short-lived proteins degraded by ubiquitin-proteasome pathway, controlling of nuclear localization and PTEN stability)
Variants: S380A (greater catalytic activity than an unphosphorylated, bacterially expressed wild type enzyme); T382A (greater catalytic activity than an unphosphorylated, bacterially expressed wild type enzyme); T383A (greater catalytic activity than an unphosphorylated, bacterially expressed wild type enzyme)
Stability: the PDZ-binding domain binds to several proteins, including MAGI-2 and MAST205, these interactions appear to enhance the stability of PTEN, as interference with either these binding partners or the ability of PTEN to bind them greatly reduces stability. A protein named PICT-1 (protein interacting with the C-tail-1) interacts with the C-terminus of PTEN, promoting both phosphorylation and stability of PTEN
Names used: PTEN

Rahdar, M.; Inoue, T.; Meyer, T.; Zhang, J.; Vazquez, F.; Devreotes, P.N. A phosphorylation-dependent intramolecular interaction regulates the membrane association and activity of the tumor suppressor PTEN (2009), Proc. Natl. Acad. Sci. USA, 106, 480-485.
Organisms: Homo sapiens
Natural substrates and products: PTEN, one of the most important tumor suppressors, must associate with the plasma membrane to maintain appropriate steady-state levels of phosphatidylinositol 3,4,5-triphosphate; the membrane binding of PTEN requires phosphatidylinositol 4,5-bisphosphate; phosphatidylinositol 3,4,5-triphosphate + H2O -> phosphatidylinositol 4,5-bisphosphate + phosphate
Inhibitors (-): H2O2 (H2O2 reversibly inhibits PTEN activity by covalently linking Cys-71 to Cys-124, inhibition partially reverses by inclusion of 100 mM dithiothreitol to the buffer)
Specific activity: activity of PTEN is dependent on extent of membrane binding, phosphorylation of the C-terminal cluster has an inhibitory effect on membrane association and activity; alanine substituted PTEN is 7fold more active than wildtype PTEN; PTEN cellular activity is proportional to the extent of membrane association
Localisation: cytosol; nucleus; plasma membrane (although the main substrate of PTEN is at the plasma membrane, the enzyme is mainly found in cytosol and the nucleus, but a small fraction is dynamically associated with the inner face of the plasma membrane)
Source tissue: HEK-293 cell; HEK-293T cell (human embryonic kidney cell); HeLa cell; U-87MG cell (glioblastoma-astrocytoma, epithelial-like cell line)
Post-translational modification: phosphoprotein (C-terminal 51 amino acids contains a cluster of phosphorylation sites which regulates protein stability and function in cells, a phosphorylation-dependent intramolecular interaction regulates the membrane association and activity of the tumor suppressor PTEN, phosphorylation of the C-terminal cluster has an inhibitory effect on membrane association and activity)
Variants: C124S (mutant PTEN-C124S-A4-YFP lacks lipid and protein phosphatase activity, great localization to the plasma membrane than other mutants); DELTA352-403 (truncated enzyme binds strongly to the plasma membrane, an effect that is reversed by co-expression of the remainder of the molecule, PTEN 352-403); S380A (PTEN-green fluorescent protein mutant shows significant localization to the plasma membrane, the effect requires no catalytic activity); S383A (PTEN-green fluorescent protein mutant shows significant localization to the plasma membrane, the effect requires no catalytic activity); T382A (PTEN-green fluorescent protein mutant shows significant localization to the plasma membrane, the effect requires no catalytic activity); T385A (PTEN-green fluorescent protein mutant shows significant localization to the plasma membrane, the effect requires no catalytic activity)
Cloning: PTEN-null U87 cells are transiently transfected with either wild-type PTEN-green fluorescent protein or PTEN-alanine substituted-green fluorescent protein. U87 cells expressing PH-AKT1-green fluorescent protein are co-transfected with either wildtype PTEN or PTEN-alanine substituted enzyme. Whereas two cells co-expressing wild-type PTEN and PH-AKT1-green fluorescent protein fails to respond to epidermal growth factor stimulation, all PTEN-alanine substituted proteins co-transfected cells fail to respond. HeLa cells are transiently co-transfected with cyan fluorescent protein-FKBP-inositol polyphosphate-5-phosphatase and PTEN-C124S-alanine substituted-yellow fluorescent protein. Expression of PTEN-C124Salanine substituted-yellow fluorescent protein in HeLa cells.
Application: drug development (This study is a direct evidence for a model in which PTEN switches between open and closed states and phosphorylation favors the closed conformation, thereby regulating localization and function. Small molecules targeting these interactions can potentially serve as therapeutic agents in antagonizing Ras or phosphoinositide 3-kinase-driven tumors.)
Names used: phosphatase and tensin homologue deleted on chromosome 10; PI 3-phosphatase; PTEN

Fan, C.; He, L.; Kapoor, A.; Rybak, A.P.; De Melo, J.; Cutz, J.C.; Tang, D. PTEN inhibits BMI1 function independently of its phosphatase activity (2009), Mol. Cancer, 8, 98.
Organisms: Homo sapiens
Substrates and products: phosphatidylinositol 3,4,5-triphosphate + H2O -> phosphatidylinositol 4,5-biphosphate + phosphate
Source tissue: DU-145 cell; prostatic intraepithelial neoplasia cell
Variants: C124S (phosphatase-deficient); G129E (phosphatase-deficient)
Names used: PTEN (tumor suppressor)

Kini, V.; Chavez, A.; Mehta, D. A new role for PTEN in regulating transient receptor potential canonical channel 6-mediated Ca2+ entry, endothelial permeability, and angiogenesis (2010), J. Biol. Chem., 285, 33082-33091.
Organisms: Homo sapiens
Natural substrates and products: 1-phosphatidyl-1D-myo-inositol 3,4,5-triphosphate + H2O -> 1-phosphatidyl-1D-myo-inositol 4,5-bisphosphate + phosphate
Activators (+): thrombin (transiently increases PTEN lipid phosphatase activity by about 2.5fold within 1 min, which remains elevated for 5 min)
Function: malfunction (thrombin transiently increases PTEN lipid phosphatase activity, while pretreatment of HPAE cells with bpV(pic) slightly reduces basal PTEN activity.Thrombin fails to induce PTEN activity in cells pretreated with bpV(pic). Inhibiting PTEN activity also decreases Akt phosphorylation, inhibiting PTEN phosphatase activity has no effect on thrombin-induced Ca2+ entry); physiological function (phosphatase and tensin homologue is a dual lipidprotein phosphatase that catalyzes the conversion of phosphoinositol 3,4,5-triphosphate to phosphoinositol 4,5-bisphosphate and thereby inhibits PI3K-Akt-dependent cell proliferation, migration, and tumor vascularization. But PTEN is indicated to play a role beyond suppressing PI3K signaling, it also plays a role in regulating Ca2+ entry through transient receptor potential canonical channel 6, TRPC6, that does not require PTEN phosphatase activity, overview. PTEN tail-domain residues 394-403 permit PTEN to associate with TRPC6. The inflammatory mediator thrombin promotes this association. Deletion of PTEN residues 394-403 prevents TRPC6 cell surface expression and Ca2+ entry, regulation, overview)
Source tissue: pulmonary artery endothelial cell
Variants: C124S (the PTEN mutant lacks phosphatase activity, but is not altered in TRPC6 activity)
Names used: phosphatase and tensin homologue; PTEN

Langlois, M.J.; Bergeron, S.; Bernatchez, G.; Boudreau, F.; Saucier, C.; Perreault, N.; Carrier, J.C.; Rivard, N. The PTEN phosphatase controls intestinal epithelial cell polarity and barrier function: role in colorectal cancer progression (2010), PLoS ONE, 5, e15742.
Organisms: Homo sapiens
Natural substrates and products: the PTEN phosphatase acts on phosphatidylinositol 3,4,5-triphosphates resulting from phosphatidylinositol 3-kinase activation
Activators (+): the enzyme is activated by the phosphatidylinositol 3-kinase
Function: malfunction (lentiviral infection of PTEN shRNA significantly inhibits Caco-2/15 cell polarization, functional differentiation and brush border development. A strong reduction in claudin 1, 3, 4 and 8 is also observed as well as a decrease in transepithelial resistance. Loss of PTEN phosphatase expression increases the spreading, migration and invasion capacities of colorectal cancer cells in vitro, role of PTEN in human colorectal cancer cells, phenotype, overview. Loss of PTEN expression in Caco-2/15 cells stimulates migration/invasion, promotes tumor growth but is not sufficient to confer metastatic potential in vivo); loss of PTEN expression in HCT116 and CT26, but not in Caco-2/15, leads to an increase in their metastatic potential following tail-vein injections in mice
Source tissue: Caco-2/15 cell; colon; colorectal cancer cell (decreased enzyme in colorectal cancer); HCT-116 cell; intestinal epithelium
Post-translational modification: phosphoprotein (the enzyme is activated by the phosphatidylinositol 3-kinase)
Variants: lentiviral infection of PTEN shRNA significantly inhibited Caco-2/15 cell polarization, functional differentiation and brush border development
Names used: PTEN phosphatase

Shearn, C.T.; Smathers, R.L.; Backos, D.S.; Reigan, P.; Orlicky, D.J.; Petersen, D.R. Increased carbonylation of the lipid phosphatase PTEN contributes to Akt2 activation in a murine model of early alcohol-induced steatosis (2013), Free Radic. Biol. Med., 65, 680-692.
Organisms: Mus musculus
Inhibitors (-): 4-hydroxynonenal
Specific activity: carbonylation of PTEN increases significantly in ethanol-fed mice compared to pair-fed control animals, corresponding to decreased PTEN3-phosphatase activity
Expression: up-regulated (PTEN expression and PTEN phosphorylation are significantly increased in the livers of ethanol-fed mice)
Source tissue: liver
Post-translational modification: carbonylation of PTEN increases significantly in ethanol-fed mice compared to pair-fed control animals, corresponding to decreased PTEN3-phosphatase activity; phosphoprotein (PTEN expression and PTEN phosphorylation are significantly increased in the livers of ethanol-fed mice)
Names used: PTEN

Ijuin, T.; Takenawa, T. Regulation of insulin signaling and glucose transporter 4 (GLUT4) exocytosis by phosphatidylinositol 3,4,5-trisphosphate (PIP3) phosphatase, skeletal muscle, and kidney enriched inositol polyphosphate phosphatase (SKIP) (2012), J. Biol. Chem., 287, 6991-6999.
Organisms: Mus musculus
Function: malfunction (in PTEN siRNA transfected cells, insulin treatment showed a remarkable increase in PIP3 compared with control cells. PI(3,4)P2 levels are not altered in siRNA-transfected cells. PTEN-knockdown results in an increase in PIP3 levels under basal conditions compared to control cells.Silencing of SKIP, increases the insulin-dependent recruitment of GLUT4 vesicles to the plasma membrane)
Source tissue: C2C12 cell
Names used: PTEN

Kurokawa, T.; Takasuga, S.; Sakata, S.; Yamaguchi, S.; Horie, S.; Homma, K.J.; Sasaki, T.; Okamura, Y. 3'Phosphatase activity toward phosphatidylinositol 3,4-bisphosphate [PI(3,4)P2] by voltage-sensing phosphatase (VSP) (2012), Proc. Natl. Acad. Sci. USA, 109, 10089-10094.
Organisms: Ciona intestinalis, Homo sapiens
Substrates and products: TLC assay shows that the 3' phosphate of PI(3,4,5)P3 is not dephosphorylated [Homo sapiens, Ciona intestinalis]; phosphatidylinositol 3,4-bisphosphate + H2O -> phosphatidylinositol 4-phosphate + phosphate [Homo sapiens, Ciona intestinalis]
KM: 0.02 mM for phosphatidylinositol 3,4-bisphosphate (pH not specified in the publication, 23°C, Vmax: 0.121 nmol/min/microgram) [Ciona intestinalis]
kcat: 0.12 s-1 for phosphatidylinositol 3,4-bisphosphate (pH not specified in the publication, 23°C, Vmax: 0.121 nmol/min/microgram) [Ciona intestinalis]
Localisation: cytoplasm [Homo sapiens, Ciona intestinalis]
Source tissue: testis (derived from testis cDNA) [Homo sapiens]
Cloning: cytosolic domain (amino acids 215522) is used for analysis [Homo sapiens]; cytosolic domain (amino acids 248-576) is used for analysis [Ciona intestinalis]
Names used: TPIP (human VSP ortholog of Ciona intestinalis. Enzyme also possesses 5'-phosphatase activity. Substrate specificity of the VSP changes with membrane potential) [Homo sapiens]; voltage-sensing phosphatase [Ciona intestinalis]; VSP (enzyme also possesses 5'-phosphatase activity. Substrate specificity of the VSP changes with membrane potential) [Ciona intestinalis]

Hsu, F.; Zhu, W.; Brennan, L.; Tao, L.; Luo, Z.Q.; Mao, Y. Structural basis for substrate recognition by a unique Legionella phosphoinositide phosphatase (2012), Proc. Natl. Acad. Sci. USA, 109, 13567-13572.
Organisms: Legionella pneumophila
Protein: sidF (Q5ZSD5)
Substrates and products: phosphatidylinositol 3,4,5-trisphosphate + H2O -> phosphatidylinositol 4,5-bisphosphate + phosphate; phosphatidylinositol 3,4-bisphosphate + H2O -> phosphatidylinositol 4-phosphate + phosphate (preferred substrate)
Function: malfunction (deletion of SidF results in the reduced recruitment of effector proteins that anchor on the Legionella-containing vacuole (LCV) via binding to PI(4)P)
Localisation: ectopically expressed GFP-SidF localizes to the ER membrane in mammalian cells. Deletion of the C-terminal portion of SidF including the two transmembrane motifs changes its localization to the cell periphery
Variants: C645S (inactive mutant); deletion of the C-terminal portion of SidF including the two transmembrane motifs changes its localization to the cell periphery; deletion of the putative transmembrane domains does not affect its enzymatic activity
Crystal structure: crystal structures of SidF and its complex with bound short-chain (dibutanoyl) derivative of PI(3,4)P2 is shown. The structures show that the conserved CX5R catalytic motif is located in a large cationic groove
Cloning: expressed in Escherichia coli
Names used: SidF

Zhou, H.M.; Sun, Q.X.; Cheng, Y. Paeonol enhances the sensitivity of human ovarian cancer cells to radiotherapy-induced apoptosis due to downregulation of the phosphatidylinositol-3-kinase/Akt/phosphatase and tensin homolog pathway and inhibition of vascular endothelial growth factor (2017), Exp. Ther. Med., 14, 3213-3220 .
Organisms: Homo sapiens
Protein: PTEN (P60484)
Expression: down-regulated (treatment with flavonoid paeonol concentrations of 50 and 100 microM causes a significant downregulation of vascular endothelial growth factor VEGF, hypoxia inducible factor HIF-1alpha, and proteins of the phosphatidylinositol-3-kinase/Akt pathway)
Source tissue: OVCAR-3 cell; SKOV-3 cell
Application: medicine (paeonol effectively enhances the sensitivity of ovarian cancer cells to radiation by significantly altering regulation of the proteins of the PI3K/Akt pathway, in addition to downregulating VEGF and HIF-1alpha)
Names used: phosphatase and tensin homolog; PTEN

Chen, Z.; Dempsey, D.R.; Thomas, S.N.; Hayward, D.; Bolduc, D.M.; Cole, P.A. Molecular features of phosphatase and tensin homolog (PTEN) regulation by C-terminal phosphorylation (2016), J. Biol. Chem., 291, 14160-14169 .
Organisms: Homo sapiens
Protein: PTEN (P60484) (cf. EC 3.1.3.16, EC 3.1.3.48, EC 3.1.3.67)
Post-translational modification: phosphoprotein (insertion of stoichiometric and site-specific phospho-Ser/Thr residues in the C-terminal tail of PTEN. No single phospho-modification of the Ser/Thr C-terminal cluster is dominant and each is partially additive in antagonizing catalysis. Conformational closure is influenced by the aggregate effect of multiple phospho-sites rather than dominated by a single phosphorylation site)
Subunits: the PTEN C-tail and a segment in the N-terminal region of the catalytic domain directly interact
Cloning: fusion of a C-terminal truncated PTEN (amino acids 1-378) to Mycobacterium xenopi GyrA intein, and chitin-binding domain